iMM1415: Inositol Phosphate Metabolism
Organism: Mus musculus
64 reactions and 59 genes.

- ATP C10H12N5O13P3 + 1D-myo-Inositol 1,3,4,6-tetrakisphosphate -> ADP C10H12N5O10P2 + H+ + 1D myo Inositol 1 3 4 5 6 pentakisphosphate C6H7O21P5 in the nucleus. Inositol-1,3,4,6-tetrakisphosphate 5-kinase, nucleus, encoded by Ipmk. MetaNetX MNXR100888.
- D-Glucose 6-phosphate -> 1D-myo-Inositol 1-phosphate in the cytosol. Myo Inositol 1 phosphate synthase (EC 5.5.1.4), encoded by Isyna1. MetaNetX MNXR101571.
- H2O + 1D-myo-Inositol 1-phosphate -> Myo-Inositol + Phosphate in the cytosol. Myo-inositol 1-phosphatase (EC 3.1.3.25), encoded by Impa1 or Impa2. Rhea 27670, 27671; KEGG R01185; MetaNetX MNXR101570.
- Myo-Inositol + O2 -> D-Glucuronate + H2O + H+ in the cytosol. Myo-Inositol:oxygen oxidoreductase (EC 1.13.99.1), encoded by Miox. Rhea 23697, 23696; KEGG R01184; MetaNetX MNXR100839.
- ATP C10H12N5O13P3 + 1D-myo-Inositol 3,4,5,6-tetrakisphosphate -> ADP C10H12N5O10P2 + H+ + 1D myo Inositol 1 3 4 5 6 pentakisphosphate C6H7O21P5 in the cytosol. Inositol-3,4,5,6-tetrakisphosphate 1-kinase, no gene assigned. MetaNetX MNXR100887.
- ATP C10H12N5O13P3 + 1D myo Inositol 1 3 4 5 6 pentakisphosphate C6H7O21P5 -> ADP C10H12N5O10P2 + H+ + Myo-Inositol hexakisphosphate in the cytosol. Inositol-1,3,4,5,6-pentakisphosphate 2-kinase, no gene assigned. MetaNetX MNXR100877.
- ATP C10H12N5O13P3 + 1-Phosphatidyl-1D-myo-inositol 4-phosphate (Homo sapiens) -> ADP C10H12N5O10P2 + H+ + Phosphatidylinositol-3,4-bisphosphate (Homo sapiens) in the endoplasmic reticulum. Phosphatidylinositol 4-phosphate 3-kinase, endoplasmic reticulum, encoded by Pik3c2b. MetaNetX MNXR102746.
- ATP C10H12N5O13P3 + Phosphatidylinositol (homo sapiens) -> ADP C10H12N5O10P2 + H+ + 1-Phosphatidyl-1D-myo-inositol 3-phosphate (Homo sapiens) in the endoplasmic reticulum. Phosphatidylinositol 3-kinase, endoplasmic reticulum, encoded by Pik3c2b. MetaNetX MNXR102823.
- ATP C10H12N5O13P3 + 1-Phosphatidyl-1D-myo-inositol 5-phosphate (Homo sapiens) -> ADP C10H12N5O10P2 + H+ + Phosphatidylinositol-3,5-bisphosphate (Homo sapiens) in the endoplasmic reticulum. Phosphatidylinositol-5-phosphate 3-kinase, endoplasmic reticulum, encoded by Pik3c2b. MetaNetX MNXR102816.
- H2O + 5 Diphosphoinositol pentakisphosphate C6H6O27P7 -> H+ + Myo-Inositol hexakisphosphate + Phosphate in the cytosol. 5 diphosphoinositol 1 2 3 4 6 pentakisphosphate diphosphohydrolase (EC 3.6.1.52), encoded by Ip6k3 or Ip6k1 or Ip6k1. KEGG R05779; MetaNetX MNXR103044.
- H2O + 5 Diphosphoinositol pentakisphosphate C6H6O27P7 -> H+ + Myo-Inositol hexakisphosphate + Phosphate in the nucleus. 5-diphosphoinositol-1,2,3,4,6-pentakisphosphate diphosphohydrolase, nuclear (EC 3.6.1.52), encoded by Ip6k2 or Ip6k1 or Ip6k2 or Ip6k2 or Ip6k1 or Ip6k2 or Ip6k3 or Ip6k2 or Ip6k2. KEGG R05779; MetaNetX MNXR103044.
- H2O + Diphosphoinositol tetrakisphosphate C6H7O24P6 -> H+ + 1D myo Inositol 1 3 4 5 6 pentakisphosphate C6H7O21P5 + Phosphate in the cytosol. Diphosphoinositol 1 3 4 6 tetrakisphosphate diphosphohydrolase, encoded by Ip6k3 or Ip6k1 or Ip6k1. MetaNetX MNXR138711.
- H2O + Diphosphoinositol tetrakisphosphate C6H7O24P6 -> H+ + 1D myo Inositol 1 3 4 5 6 pentakisphosphate C6H7O21P5 + Phosphate in the nucleus. Diphosphoinositol-1,3,4,6-tetrakisphosphate diphosphohydrolase, nucleus, encoded by Ip6k3 or Ip6k2 or Ip6k1 or Ip6k2 or Ip6k2 or Ip6k1 or Ip6k2 or Ip6k2 or Ip6k2. MetaNetX MNXR138711.
- ATP C10H12N5O13P3 + 1D myo Inositol 1 3 4 5 tetrakisphosphate C6H8O18P4 -> ADP C10H12N5O10P2 + H+ + 1D myo Inositol 1 3 4 5 6 pentakisphosphate C6H7O21P5 in the nucleus. Inositol 1 3 4 5 triphosphate 6 kinase  nucleus, encoded by Ipmk. MetaNetX MNXR101558.
- H2O + 1D myo Inositol 1 3 4 5 tetrakisphosphate C6H8O18P4 -> 1D-myo-Inositol 1,3,4-trisphosphate + Phosphate in the cytosol. D-myo-Inositol 1,3,4,5-tetrakisphosphate 5-phosphohydrolase, encoded by Inpp5d or Synj1 or Inppl1 or 27124 or Synj1 or 27124 or Inpp5b or Inpp5e or Inpp5a. MetaNetX MNXR100889.
- H2O + 1D-myo-Inositol 1,3,4-trisphosphate -> 1D-myo-Inositol 1,3-bisphosphate + Phosphate in the cytosol. Inositol-1,3,4-trisphosphate 4-phosphatase (EC 3.1.3.66), no gene assigned. MetaNetX MNXR101560.
- H2O + 1D-myo-Inositol 1,3-bisphosphate -> 1D-myo-Inositol 1-phosphate + Phosphate in the cytosol. Inositol-1,3-bisphosphate 3-phosphatase (EC 3.1.3.64), no gene assigned. MetaNetX MNXR101563.
- ATP C10H12N5O13P3 + 1D-myo-Inositol 1,3,4-trisphosphate -> ADP C10H12N5O10P2 + H+ + 1D-myo-Inositol 1,3,4,6-tetrakisphosphate in the cytosol. ATP:1D-myo-inositol-1,3,4-trisphosphate 6-phosphotransferase (EC 2.7.1.159), no gene assigned. MetaNetX MNXR101561.
- H2O + 1D-myo-Inositol 1,3,4-trisphosphate -> 1D-myo-Inositol 3,4-bisphosphate + Phosphate in the cytosol. D-myo-Inositol 1,3,4-trisphosphate 1-phosphohydrolase (EC 3.1.3.57), encoded by Inpp1. MetaNetX MNXR101562.
- H2O + 1D-myo-Inositol 3,4-bisphosphate -> 1D-myo-Inositol 3-phosphate + Phosphate in the cytosol. D-myo-Inositol-3,4-bisphosphate 4-phosphohydrolase (EC 3.1.3.66), encoded by Inpp4a or Inpp4a or Inpp4b. MetaNetX MNXR100776.
- H2O + 1D-myo-Inositol 3-phosphate -> Myo-Inositol + Phosphate in the cytosol. 1D-myo-Inositol 3-phosphate phosphohydrolase (EC 3.1.3.25), encoded by Impa1 or Impa2. Rhea 30742, 30739; KEGG R01187; MetaNetX MNXR101574.
- ATP C10H12N5O13P3 + 1D myo Inositol 1 4 5 6 tetrakisphosphate C6H8O18P4 -> ADP C10H12N5O10P2 + H+ + 1D myo Inositol 1 3 4 5 6 pentakisphosphate C6H7O21P5 in the nucleus. Inositol 1 4 5 6  tetrakisphosphate 3 kinase  nucleus, encoded by Ipmk. MetaNetX MNXR95817.
- ATP C10H12N5O13P3 + 1D myo Inositol 1 4 5 trisphosphate C6H9O15P3 -> ADP C10H12N5O10P2 + H+ + 1D myo Inositol 1 4 5 6 tetrakisphosphate C6H8O18P4 in the nucleus. Inositol 1 4 5 triphosphate 6 kinase  nucleus, encoded by Ipmk. MetaNetX MNXR95818.
- ATP C10H12N5O13P3 + 1D myo Inositol 1 4 5 trisphosphate C6H9O15P3 -> ADP C10H12N5O10P2 + H+ + 1D myo Inositol 1 3 4 5 tetrakisphosphate C6H8O18P4 in the cytosol. Inositol-1,4,5-trisphosphate 3-kinase, encoded by Itpka or Itpkc or Itpkb. MetaNetX MNXR101564.
- ATP C10H12N5O13P3 + 1D myo Inositol 1 4 5 trisphosphate C6H9O15P3 -> ADP C10H12N5O10P2 + H+ + 1D myo Inositol 1 3 4 5 tetrakisphosphate C6H8O18P4 in the nucleus. Inositol 1 4 5 trisphosphate 3 kinase  nucleus, encoded by Ipmk. MetaNetX MNXR101564.
- H2O + 1D myo Inositol 1 4 5 trisphosphate C6H9O15P3 -> 1D-myo-Inositol 1,4-bisphosphate + Phosphate in the cytosol. D-myo-Inositol-1,4,5-trisphosphate 5-phosphohydrolase, encoded by Inpp5d or Synj1 or Inppl1 or 27124 or Synj1 or 27124 or Inpp5b or Inpp5e or Inpp5a. MetaNetX MNXR101565.
- H2O + 1D-myo-Inositol 1,4-bisphosphate -> 1D-myo-Inositol 1-phosphate + Phosphate in the cytosol. Inositol-1,4-bisphosphate 4-phosphatase, no gene assigned. MetaNetX MNXR101567.
- H2O + 1D-myo-Inositol 1,4-bisphosphate -> 1D-myo-Inositol 4-phosphate + Phosphate in the cytosol. D-myo-Inositol-1,4-bisphosphate 1-phosphohydrolase (EC 3.1.3.57), encoded by Inpp1. MetaNetX MNXR101568.
- H2O + 1D-myo-Inositol 4-phosphate -> Myo-Inositol + Phosphate in the cytosol. 1D-myo-Inositol 4-phosphate phosphohydrolase (EC 3.1.3.25), encoded by Impa1 or Impa2. Rhea 30738, 30735; KEGG R01186; MetaNetX MNXR101579.
- H2O + Phosphatidylinositol-3,4,5-trisphosphate (Homo sapiens) -> Phosphatidylinositol 4,5-bisphosphate (Homo sapiens) + Phosphate in the cytosol. Phosphatidylinositol-3,4,5-trisphosphate 3-phosphatase, encoded by Pten. MetaNetX MNXR102661.
- ATP C10H12N5O13P3 + Phosphatidylinositol 4,5-bisphosphate (Homo sapiens) -> ADP C10H12N5O10P2 + H+ + Phosphatidylinositol-3,4,5-trisphosphate (Homo sapiens) in the cytosol. Phosphatidylinositol 4,5-bisphosphate 3-kinase, encoded by (Pik3ca and Pik3r3) or (Pik3cd and Pik3r1) or (Pik3ca and Pik3r1) or (Pik3r1 and Pik3cb) or (Pik3cd and Pik3r1) or (Hcst and Pik3cg) or (Pik3cd and Pik3r2) or (Pik3cb and Pik3r1) or (Pik3r3 and Pik3cb) or (Pik3r2 and Pik3cb) or (Pik3cb and Pik3r1) or (Pik3ca and Pik3r1) or (Pik3r1 and Pik3ca) or (Pik3r5 and Pik3cg) or (Pik3cd and Pik3r3) or (Pik3r1 and Pik3cd) or (Pik3r2 and Pik3ca). MetaNetX MNXR102714.
- H2O + Phosphatidylinositol 4,5-bisphosphate (Homo sapiens) -> 1-Phosphatidyl-1D-myo-inositol 5-phosphate (Homo sapiens) + Phosphate in the cytosol. Phosphatidylinositol-4,5-bisphosphate 4-phosphatase, no gene assigned. MetaNetX MNXR102716.
- ATP C10H12N5O13P3 + 1-Phosphatidyl-1D-myo-inositol 5-phosphate (Homo sapiens) -> ADP C10H12N5O10P2 + H+ + Phosphatidylinositol-3,5-bisphosphate (Homo sapiens) in the cytosol. Phosphatidylinositol-5-phosphate 3-kinase, encoded by (Pik3r1 and Pik3cb) or (Pik3r5 and Pik3cg) or (Pik3r1 and Pik3ca) or (Pik3cd and Pik3r1) or Pik3c2b or Pik3c2a or (Pik3cd and Pik3r2) or (Pik3r1 and Pik3cd) or (Pik3r2 and Pik3cb) or (Pik3ca and Pik3r1) or Pik3c2g or (Pik3ca and Pik3r3) or (Pik3cb and Pik3r1) or (Hcst and Pik3cg) or (Pik3r3 and Pik3cb) or (Pik3cd and Pik3r1) or (Pik3r2 and Pik3ca) or Pik3c3 or (Pik3cd and Pik3r3) or (Pik3cb and Pik3r1) or (Pik3ca and Pik3r1). MetaNetX MNXR102816.
- H2O + Phosphatidylinositol-3,5-bisphosphate (Homo sapiens) -> 1-Phosphatidyl-1D-myo-inositol 5-phosphate (Homo sapiens) + Phosphate in the cytosol. Phosphatidylinositol-3,5-bisphosphate 3-phosphatase, encoded by Mtmr3 or Mtmr3 or Mtmr3. MetaNetX MNXR102702.
- ATP C10H12N5O13P3 + 1-Phosphatidyl-1D-myo-inositol 5-phosphate (Homo sapiens) -> ADP C10H12N5O10P2 + H+ + Phosphatidylinositol 4,5-bisphosphate (Homo sapiens) in the cytosol. Phosphatidylinositol-5-phosphate 4-kinase, encoded by Pi4ka or Pi4k2a or Pi4kb. MetaNetX MNXR102818.
- H2O + Phosphatidylinositol 4,5-bisphosphate (Homo sapiens) -> 1-Phosphatidyl-1D-myo-inositol 4-phosphate (Homo sapiens) + Phosphate in the cytosol. Phosphatidylinositol-4,5-bisphosphate 5-phosphatase, encoded by Synj1 or Inpp5e or Ocrl or Synj2 or Synj1 or Ocrl or Inpp5b. MetaNetX MNXR102718.
- ATP C10H12N5O13P3 + 1-Phosphatidyl-1D-myo-inositol 4-phosphate (Homo sapiens) -> ADP C10H12N5O10P2 + H+ + Phosphatidylinositol-3,4-bisphosphate (Homo sapiens) in the cytosol. Phosphatidylinositol 4-phosphate 3-kinase, encoded by (Pik3ca and Pik3r1) or Pik3c2a or (Pik3cb and Pik3r1) or (Pik3cd and Pik3r1) or (Pik3r1 and Pik3cd) or (Pik3r2 and Pik3cb) or (Pik3r1 and Pik3cb) or (Pik3r2 and Pik3ca) or (Pik3r5 and Pik3cg) or (Pik3cd and Pik3r2) or Pik3c2g or (Pik3r1 and Pik3ca) or (Pik3cd and Pik3r1) or (Pik3ca and Pik3r3) or (Pik3cb and Pik3r1) or Pik3c2b or (Pik3cd and Pik3r3) or (Pik3r3 and Pik3cb) or (Pik3ca and Pik3r1) or (Hcst and Pik3cg). MetaNetX MNXR102746.
- ATP C10H12N5O13P3 + Phosphatidylinositol-3,4-bisphosphate (Homo sapiens) -> ADP C10H12N5O10P2 + H+ + Phosphatidylinositol-3,4,5-trisphosphate (Homo sapiens) in the cytosol. Phosphatidylinositol 3,4-bisphosphate 5-kinase, encoded by Pip5k1a or Pip5k1c or Pip5k1b. MetaNetX MNXR102684.
- H2O + 1-Phosphatidyl-1D-myo-inositol 4-phosphate (Homo sapiens) -> Phosphatidylinositol (homo sapiens) + Phosphate in the cytosol. Phosphatidylinositol-4-phosphate 4-phosphatase, no gene assigned. MetaNetX MNXR102763.
- ATP C10H12N5O13P3 + Phosphatidylinositol (homo sapiens) -> ADP C10H12N5O10P2 + H+ + 1-Phosphatidyl-1D-myo-inositol 3-phosphate (Homo sapiens) in the cytosol. Phosphatidylinositol 3-kinase, encoded by (Pik3r1 and Pik3ca) or (Pik3cd and Pik3r1) or Pik3c2a or (Pik3r1 and Pik3cb) or (Pik3cd and Pik3r1) or (Pik3r1 and Pik3cd) or (Pik3cb and Pik3r1) or (Pik3cb and Pik3r1) or (Pik3ca and Pik3r1) or (Pik3r5 and Pik3cg) or (Pik3cd and Pik3r2) or Pik3c2g or (Pik3ca and Pik3r1) or (Pik3r3 and Pik3cb) or (Pik3r2 and Pik3ca) or (Pik3ca and Pik3r3) or Pik3c2b or (Pik3cd and Pik3r3) or (Pik3r2 and Pik3cb) or Pik3c3 or (Hcst and Pik3cg). MetaNetX MNXR102823.
- ATP C10H12N5O13P3 + 1-Phosphatidyl-1D-myo-inositol 3-phosphate (Homo sapiens) -> ADP C10H12N5O10P2 + H+ + Phosphatidylinositol-3,4-bisphosphate (Homo sapiens) in the cytosol. Phosphatidylinositol 3-phosphate 4-kinase, encoded by Pi4k2a or Pi4ka or Pip5k1a or Pip5k1c or Pip5k1b or Pi4kb. MetaNetX MNXR102706.
- ATP C10H12N5O13P3 + 1-Phosphatidyl-1D-myo-inositol 3-phosphate (Homo sapiens) -> ADP C10H12N5O10P2 + H+ + Phosphatidylinositol-3,5-bisphosphate (Homo sapiens) in the cytosol. Phosphatidylinositol 3-phosphate 5-kinase, encoded by Pip5k1a or Pip5k1c or Pip5k1b. MetaNetX MNXR102709.
- H2O + 1-Phosphatidyl-1D-myo-inositol 3-phosphate (Homo sapiens) -> Phosphatidylinositol (homo sapiens) + Phosphate in the cytosol. Phosphatidylinositol-3-phosphate 3-phosphatase, encoded by Mtmr3 or Mtmr3 or Mtmr3. MetaNetX MNXR102704.
- ATP C10H12N5O13P3 + Phosphatidylinositol (homo sapiens) -> ADP C10H12N5O10P2 + H+ + 1-Phosphatidyl-1D-myo-inositol 5-phosphate (Homo sapiens) in the cytosol. Phosphatidylinositol 5-kinase, encoded by Pip5k1a or Pip5k1c or Pip5k1b. MetaNetX MNXR102844.
- H2O + Phosphatidylinositol 4,5-bisphosphate (Homo sapiens) -> Diacylglycerol (homo sapiens) + H+ + 1D myo Inositol 1 4 5 trisphosphate C6H9O15P3 in the cytosol. Phosphatidylinositol 4,5-bisphosphate phospholipase C, encoded by Plch2 or Plcb4 or Plcd1 or Plcd3 or Plcz1 or Plcd4 or 5334 or Plcb3 or Plcb4 or Plch1 or Plcb1 or Plcxd2 or Plcg1 or Plcg1 or Plcb1 or Plce1 or Plcb2 or Plcg2. MetaNetX MNXR102727.
- H2O + Phosphatidylinositol-3,4,5-trisphosphate (Homo sapiens) -> Phosphatidylinositol 4,5-bisphosphate (Homo sapiens) + Phosphate in the nucleus. Phosphatidylinositol-3,4,5-trisphosphate 3-phosphatase, nuclear, encoded by Pten. MetaNetX MNXR102661.
- ATP C10H12N5O13P3 + Phosphatidylinositol 4,5-bisphosphate (Homo sapiens) -> ADP C10H12N5O10P2 + H+ + Phosphatidylinositol-3,4,5-trisphosphate (Homo sapiens) in the nucleus. Phosphatidylinositol 4,5-bisphosphate 3-kinase, nuclear, no gene assigned. MetaNetX MNXR102714.
- H2O + Phosphatidylinositol-3,4,5-trisphosphate (Homo sapiens) -> Phosphatidylinositol-3,4-bisphosphate (Homo sapiens) + Phosphate in the nucleus. Phosphatidylinositol-3,4,5-trisphosphate 5-phosphatase, nuclear, no gene assigned. MetaNetX MNXR102678.
- H2O + Phosphatidylinositol-3,4-bisphosphate (Homo sapiens) -> 1-Phosphatidyl-1D-myo-inositol 4-phosphate (Homo sapiens) + Phosphate in the nucleus. Phosphatidylinositol-3,4-bisphosphate 3-phosphatase, nuclear, no gene assigned. MetaNetX MNXR102681.
- ATP C10H12N5O13P3 + 1-Phosphatidyl-1D-myo-inositol 4-phosphate (Homo sapiens) -> ADP C10H12N5O10P2 + H+ + Phosphatidylinositol-3,4-bisphosphate (Homo sapiens) in the nucleus. Phosphatidylinositol 4-phosphate 3-kinase, nuclear, no gene assigned. MetaNetX MNXR102746.
- H2O + Phosphatidylinositol-3,4-bisphosphate (Homo sapiens) -> 1-Phosphatidyl-1D-myo-inositol 3-phosphate (Homo sapiens) + Phosphate in the nucleus. Phosphatidylinositol-3,4-bisphosphate 4-phosphatase, nuclear, no gene assigned. MetaNetX MNXR102683.
- H2O + 1-Phosphatidyl-1D-myo-inositol 3-phosphate (Homo sapiens) -> Phosphatidylinositol (homo sapiens) + Phosphate in the nucleus. Phosphatidylinositol-3-phosphate 3-phosphatase, nuclear, no gene assigned. MetaNetX MNXR102704.
- ATP C10H12N5O13P3 + Phosphatidylinositol (homo sapiens) -> ADP C10H12N5O10P2 + H+ + 1-Phosphatidyl-1D-myo-inositol 3-phosphate (Homo sapiens) in the nucleus. Phosphatidylinositol 3-kinase, nuclear, no gene assigned. MetaNetX MNXR102823.
- ATP C10H12N5O13P3 + 1-Phosphatidyl-1D-myo-inositol 3-phosphate (Homo sapiens) -> ADP C10H12N5O10P2 + H+ + Phosphatidylinositol-3,4-bisphosphate (Homo sapiens) in the nucleus. Phosphatidylinositol 3-phosphate 4-kinase, nuclear, no gene assigned. MetaNetX MNXR102706.
- ATP C10H12N5O13P3 + Phosphatidylinositol-3,4-bisphosphate (Homo sapiens) -> ADP C10H12N5O10P2 + H+ + Phosphatidylinositol-3,4,5-trisphosphate (Homo sapiens) in the nucleus. Phosphatidylinositol 3,4-bisphosphate 5-kinase, nuclear, no gene assigned. MetaNetX MNXR102684.
- ATP C10H12N5O13P3 + Phosphatidylinositol (homo sapiens) -> ADP C10H12N5O10P2 + H+ + 1-Phosphatidyl-1D-myo-inositol 4-phosphate (Homo sapiens) in the nucleus. Phosphatidylinositol 4-kinase, nuclear, no gene assigned. MetaNetX MNXR102825.
- H2O + 1-Phosphatidyl-1D-myo-inositol 4-phosphate (Homo sapiens) -> Phosphatidylinositol (homo sapiens) + Phosphate in the nucleus. Phosphatidylinositol-4-phosphate 4-phosphatase, nuclear, no gene assigned. MetaNetX MNXR102763.
- ATP C10H12N5O13P3 + Phosphatidylinositol (homo sapiens) -> ADP C10H12N5O10P2 + H+ + 1-Phosphatidyl-1D-myo-inositol 5-phosphate (Homo sapiens) in the nucleus. Phosphatidylinositol 5-kinase, nuclear, no gene assigned. MetaNetX MNXR102844.
- ATP C10H12N5O13P3 + 1-Phosphatidyl-1D-myo-inositol 5-phosphate (Homo sapiens) -> ADP C10H12N5O10P2 + H+ + Phosphatidylinositol 4,5-bisphosphate (Homo sapiens) in the nucleus. Phosphatidylinositol-5-phosphate 4-kinase, nuclear, no gene assigned. MetaNetX MNXR102818.
- H2O + Phosphatidylinositol 4,5-bisphosphate (Homo sapiens) -> 1-Phosphatidyl-1D-myo-inositol 4-phosphate (Homo sapiens) + Phosphate in the nucleus. Phosphatidylinositol-4,5-bisphosphate 5-phosphatase, nuclear, no gene assigned. MetaNetX MNXR102718.
- ATP C10H12N5O13P3 + 1-Phosphatidyl-1D-myo-inositol 4-phosphate (Homo sapiens) -> ADP C10H12N5O10P2 + H+ + Phosphatidylinositol 4,5-bisphosphate (Homo sapiens) in the nucleus. Phosphatidylinositol 4-phosphate 5-kinase, nuclear, no gene assigned. MetaNetX MNXR102765.
- H2O + Phosphatidylinositol 4,5-bisphosphate (Homo sapiens) -> Diacylglycerol (homo sapiens) + H+ + 1D myo Inositol 1 4 5 trisphosphate C6H9O15P3 in the nucleus. Phosphatidylinositol 4,5-bisphosphate phospholipase C, nucleus, encoded by Plcb1 or Plcb1. MetaNetX MNXR102727.
- H2O + 1-Phosphatidyl-1D-myo-inositol 4-phosphate (Homo sapiens) -> Diacylglycerol (homo sapiens) + H+ + 1D-myo-Inositol 1,4-bisphosphate in the nucleus. Phosphatidylinositol 4-phosphate phospholipase C, nucleus, encoded by Plcb1 or Plcb1. MetaNetX MNXR102790.
- H2O + Phosphatidylinositol (homo sapiens) -> Diacylglycerol (homo sapiens) + H+ + 1D-myo-Inositol 1-phosphate in the nucleus. Phosphatidylinositol phospholipase C, nucleus, encoded by Plcb1 or Plcb1. MetaNetX MNXR102851.

Genes: Miox, Ipmk, Inpp5d, Synj1, Inppl1, 27124, Inpp5b, Inpp5e, Inpp5a, Inpp1, Itpka, Itpkc, Itpkb, Impa1, Impa2, Isyna1, Inpp4a, Inpp4b, Pten, Pip5k1a, Pip5k1c, Pip5k1b, Mtmr3, Pi4k2a, Pi4ka, Pi4kb, Pik3ca, Pik3r3, Pik3cd, Pik3r1, Pik3cb, Hcst, Pik3cg, Pik3r2, Pik3r5, Ocrl, Synj2, Plch2, Plcb4, Plcd1, Plcd3, Plcz1, Plcd4, 5334, Plcb3, Plch1, Plcb1, Plcxd2, Plcg1, Plce1, Plcb2, Plcg2, Pik3c2a, Pik3c2g, Pik3c2b, Pik3c3, Ip6k3, Ip6k1, Ip6k2